Ligand: BTC
Organism: Homo sapiens
Protein name: Probetacellulin

Receptors in cell-cell communication lists:
1. EGFR (Epidermal growth factor receptor): listed by Baccin 2019 (via LIANA), CellCall (via LIANA), CellChatDB (via LIANA), CellChatDB v2, CellPhoneDB (via LIANA), CellPhoneDB v5, CellTalkDB, ConnectomeDB2025, Guide to Pharmacology (via LIANA), ICELLNET v2, Kirouac 2010 (via LIANA), LRdb, NicheNet v1, NicheNet v2, OmniPath ligrecextra, Pavlicev 2017, Qiao 2014, Ramilowski 2015, connectomeDB2020, iTALK; EGF signalling; secreted signaling; KEGG: hsa04012; Signaling by Epidermal growth factor; ligand-receptor; Growth factor: EGFR family; plasma membrane; secreted ligand; literature supported; stimulation; PMID 8144591, 9528863, 21897861, 14967450, 10209155, 24440602, 23382875, 15163624, 23331499
2. ERBB4 (Receptor tyrosine-protein kinase erbB-4): listed by Baccin 2019 (via LIANA), CellCall (via LIANA), CellChatDB (via LIANA), CellChatDB v2, CellPhoneDB (via LIANA), CellPhoneDB v5, CellTalkDB, ConnectomeDB2025, Guide to Pharmacology (via LIANA), ICELLNET v2, LRdb, NicheNet v1, NicheNet v2, OmniPath ligrecextra, Pavlicev 2017, Qiao 2014, Ramilowski 2015, connectomeDB2020, iTALK; EGF signalling; secreted signaling; KEGG: hsa04012; Signaling by Betacellulin; ligand-receptor; Growth factor: EGFR family; plasma membrane; secreted ligand; literature supported; stimulation; PMID 8570211, 10214951, 11254912, 10209155, 16829981, 23331499, 22232668
3. ERBB3 (Receptor tyrosine-protein kinase erbB-3): listed by Baccin 2019 (via LIANA), CellPhoneDB (via LIANA), CellPhoneDB v5, CellTalkDB, Cellinker (via LIANA), ConnectomeDB2025, ICELLNET v2, LIANA consensus, LRdb, NicheNet v1, NicheNet v2, OmniPath ligrecextra, Pavlicev 2017, Ramilowski 2015, connectomeDB2020, iTALK; Signaling by Betacellulin; ligand-receptor; Growth factor: EGFR family; plasma membrane; secreted ligand; literature supported; PMID 30249613, 9312020
4. ERBB2 (Receptor tyrosine-protein kinase erbB-2): listed by Baccin 2019 (via LIANA), CellTalkDB, ConnectomeDB2025, LRdb, NicheNet v1, NicheNet v2, OmniPath ligrecextra, Qiao 2014, Ramilowski 2015, connectomeDB2020, iTALK; plasma membrane; secreted ligand; literature supported; predicted; PMID 9662041, 21897861, 25086039, 15163624, 24440602
5. EGFR+ERBB2: listed by CellChatDB (via LIANA), CellChatDB v2, Cellinker (via LIANA), LIANA consensus, OmniPath ligrecextra; EGF signalling; secreted signaling; KEGG: hsa04012; PMID 9528863, 8144591
6. ERBB2+ERBB4: listed by CellChatDB (via LIANA), CellChatDB v2, Cellinker (via LIANA), LIANA consensus, OmniPath ligrecextra; EGF signalling; secreted signaling; KEGG: hsa04012; PMID 10214951, 9662041, 11254912
7. ERBB2+ERBB3: listed by ICELLNET v2; Growth factor: EGFR family; PMID 9312020